GNAS, GNAS complex locus (Macaca mulatta)
=========================================

Lipid-related gene in the LIPID MAPS Proteome Database (LMP014165). Gene ID 694289.

Alternate names: GNAS complex locus;
Map Location: chromosome:10